Lupeol (cpd05535) in ModelSEED biochemistry

formula C30H50O, charge 0, mass 426.0; SMILES C=C(C)[C@@H]1CC[C@]2(C)CC[C@]3(C)[C@H](CC[C@@H]4[C@@]5(C)CC[C@H](O)C(C)(C)[C@@H]5CC[C@]43C)[C@@H]12; InChIKey MQYXUWHLBZFQQO-QGTGJCAVSA-N

Synonyms: (3beta)-lup-20(29)-en-3-ol; beta-viscol; clerodol; fagarasterol; farganasterol; lupenol; monogynol B

KEGG C08628; MetaCyc CPD-90; ChEBI 6570

Formed in:
- Squalene 2,3-oxide => Lupeol (rxn04327, EC 5.4.99.41)
Consumed in:
- 3 O2 + Lupeol + 3 Reduced flavin <=> 4 H2O + 4 H+ + Betulinic acid + 3 Flavin (rxn41367)
- O2 + Lupeol + Reduced flavin <=> H2O + H+ + Betulin + Flavin (rxn42857)